# References for The Pyran Nitrile Blood-Brain Barrier Microtubule-mediated Transcytosis (PN-BBB-MTC) Family (TC 1.D.255)

Attia, M.S., A. Yahya, N.A. Monaem, and S.A. Sabry. (2023). Mesoporous silica nanoparticles: Their potential as drug delivery carriers and nanoscavengers in Alzheimer''s and Parkinson''s diseases. Saudi Pharm J 31: 417-432.
Chen, Y.P., C.M. Chou, T.Y. Chang, H. Ting, J. Dembélé, Y.T. Chu, T.P. Liu, C.A. Changou, C.W. Liu, and C.T. Chen. (2022). Bridging Size and Charge Effects of Mesoporous Silica Nanoparticles for Crossing the Blood-Brain Barrier. Front Chem 10: 931584.
Dichiara, M., G. Cosentino, G. Giordano, L. Pasquinucci, A. Marrazzo, G. Costanzo, and E. Amata. (2024). Designing drugs optimized for both blood-brain barrier permeation and intra-cerebral partition. Expert Opin Drug Discov 19: 317-329.
Nance, E., S.H. Pun, R. Saigal, and D.L. Sellers. (2022). Drug delivery to the central nervous system. Nat Rev Mater 7: 314-331.
Tan, Q., S. Zhao, T. Xu, Q. Wang, M. Lan, L. Yan, and X. Chen. (2022). Getting drugs to the brain: advances and prospects of organic nanoparticle delivery systems for assisting drugs to cross the blood-brain barrier. J Mater Chem B 10: 9314-9333.
Tang, W., , W. Fan, , J. Lau, , L. Deng, , Z. Shen, , and X. Chen,. (2019). Emerging blood-brain-barrier-crossing nanotechnology for brain cancer theranostics. Chem Soc Rev 48: 2967-3014.
Tran, M., C. Heo, L.P. Lee, and H. Cho. (2022). Human mini-blood-brain barrier models for biomedical neuroscience research: a review. Biomater Res 26: 82.
Zhang, M., S. Zhong, L. An, P. Xiang, N. Hu, W. Huang, Y. Tian, G. Battaglia, X. Tian, and M. Wu. (2024). Advancing Central Nervous System Drug Delivery with Microtubule-Dependent Transcytosis of Novel Aqueous Compounds. Biomater Res 28: 0051.